A drug

[Properties]
- Formula: C22H24N2O2
- Exact mass: 348.1838
- Mol weight: 348.44

[Efficacy]
- Antiallergic, H1 receptor antagonist

[Targets]
- HRH1

[Pathways of the targets]
- Neuroactive ligand-receptor interaction (hsa04080)
- Inflammatory mediator regulation of TRP channels (hsa04750)

[Class]
- Anti-allergic agent
- DG01557  Histamine receptor antagonist
- DG01482  Histamine receptor H1 antagonist

The drug described above: Acrivastine (USAN/INN)
KEGG drug D02760

[Classification]
- Anatomical Therapeutic Chemical (ATC) classification > R RESPIRATORY SYSTEM > R06 ANTIHISTAMINES FOR SYSTEMIC USE > R06A ANTIHISTAMINES FOR SYSTEMIC USE > R06AX Other antihistamines for systemic use > R06AX18 Acrivastine
- Drug groups > Anti-allergic agent > DG01557  Histamine receptor antagonist > DG01482  Histamine receptor H1 antagonist
- Target-based classification of drugs > G Protein-coupled receptors > Rhodopsin family > Histamine > HRH1

[Comment]
- ATC code: R06AX18

[Cross-references]
- CAS: 87848-99-5
- PubChem: 17396918
- ChEBI: 83168
- LigandBox: D02760
- J-GLOBAL: J22.097C
